Pathway figure: Schematic of signaling pathways for NSC differentiation regulated by the PPAR-siSOX9 nanoformulation;77,81 (B) schematic illustrating the mechanism of DM-NC evolution and its AB antiaggregation/disaggregation activity.78,82
Paper: Nanotechnology-based targeted delivery strategies for the treatment of Alzheimer's disease. Xiaokui Yuan, et al. Nanoscale Adv. 2026 Feb 27;8(7). PMC12991028, F3
Automatic matches of the figure's words to Homo sapiens gene names (unchecked): WNT2B, NEUROD1, CTNNB1, SOX9
Automatic matches of the figure's words to Mus musculus gene names (unchecked): Wnt2b, Neurod1, Ctnnb1, oh, da, Sox9, ac

Caption: (A) Schematic of signaling pathways for NSC differentiation regulated by the PPAR-siSOX9 nanoformulation;77,81 (B) schematic illustrating the mechanism of DM-NC evolution and its Aβ antiaggregation/disaggregation activity.78,82
